N,N-Diethyl-m-toluamide degradation pathway (EAWAG Biocatalysis/Biodegradation Database)

N,N-Diethyl-m-toluamide, commonly known as DEET, is broadly used as an active ingredient in insect repellents (Rivera-Cancel et al., 2007). In the United States, 30% of people use an insect repellent containing DEET at least once a year (McGready et al., 2001). Annual domestic use equals approximately 1,800 tons (Rivera-Cancel et al., 2007). DEET was originally patented by the United States Army for use in insect-infested areas and was later registered for use by the general public. DEET is not known to have carcinogenic effects on humans (EXTOXNET; Pesticide Information Profile: DEET). While not carcinogenic, exposure to N,N-diethyl-m-toluamide does have human health effects including skin reactions and in rare cases of high-level exposure, seizures, toxic encephalopathy, acute manic psychosis and death (TOXNET; Hazardous Substances Data Bank; DEET).
Hydrolysis of the amide bond in N,N-Diethyl-m-toluamide yields 3-methylbenzoate and diethylamine. This transformation is catalyzed by the enzyme DEET hydrolase under aerobic conditions by the bacterium P. putida DTB. The resulting 3-methylbenzoate is then converted to 3-methylcatechol which can be further metabolized through the meta cleavage pathway of Pseudomonas putida (Rivera-Cancel et al., 2007). Diethylamine and ethylamine are both hydrolyzed to acetaldehyde before entering central metabolism (Steenkamp et al., 1976). In laboratory batch experiments with activated sludge from a membrane bioreactor, the two main products observed were the product of enzymatic dealkylation and the product of enzymatic oxidation.
Organisms known to start this pathway: Pseudomonas putida DTB.

Reactions in order from the starting compound:
1. N,N-Diethyl-m-toluamide + OH- => m-Methylbenzoate + Diethylamine; catalysed by deet hydrolase (EC 3.5.1.-); rule bt0430: tertiary Amide to Carboxylate + secondary Amine; reference: Rivera-Cancel G, Bocioaga D, Hay AG. Appl Environ Microbiol (2007) 73(9): 3105-8.
2. N,N-Diethyl-m-toluamide + H2O => m-Toluamide + 2H++2e-+C2H4O; catalysed by deet-dehydrogenase (EC 1.5.99.-); rule bt0243: N-substituted Amide to Amide + Aldehyde or Ketone; reference: Helbling DE, Hollender J, Kohler HP, Singer H, Fenner K. Environ Sci Technol (2010) 44(17): 6621-7.
3. N,N-Diethyl-m-toluamide + H2O => N,N-diethyl-3-(hydroxymethyl)benzamide + 4e-+4H+; catalysed by deet-monooxygenase (EC 1.14.-.-); rule bt0036: aromatic Methyl to primary Alcohol; reference: Helbling DE, Hollender J, Kohler HP, Singer H, Fenner K. Environ Sci Technol (2010) 44(17): 6621-7.
4. Diethylamine + H2O + FAD => Acetaldehyde + Ethyl amine + FADH2; catalysed by trimethylamine dehydrogenase (EC 1.5.8.2); rule bt0063: primary Amine to Aldehyde or Ketone; reference: Steenkamp DJ, Mallinson J. Biochim Biophys Acta (1976) 429(3): 705-19.
5. N,N-diethyl-3-(hydroxymethyl)benzamide => N,N-diethyl-3-formylbenzamide + 2H++2e-; catalysed by N,N-diethyl-3-(hydroxy-methyl)benzamide dehydrogenase (EC 1.1.-.-); rule bt0001: primary Alcohol to Aldehyde; reference: Helbling DE, Hollender J, Kohler HP, Singer H, Fenner K. Environ Sci Technol (2010) 44(17): 6621-7.
6. Ethyl amine + H2O + amicyanin => Acetaldehyde + NH3+ reduced amicyanin; catalysed by methylamine dehydrogenase (EC 1.4.9.1); rule bt0063: primary Amine to Aldehyde or Ketone; reference: Eady RR, Large PJ. Biochem J (1971) 123(5): 757-71.
7. N,N-diethyl-3-formylbenzamide + H2O => 3-(diethylcarbamoyl)benzoate + 3H++2e-; catalysed by N,N-diethyl-3-formylbenzamide dehydrogenase (EC 1.2.-.-); rule bt0003: Aldehyde to Carboxylate; reference: Helbling DE, Hollender J, Kohler HP, Singer H, Fenner K. Environ Sci Technol (2010) 44(17): 6621-7.

Text map:
					N,N-Diethyl-m-toluamide
         			        Pseudomonas putida DTB
				     and aerobid mixed culture from
				       activated sludge treatment
		 				  |
 	    	   +------------------------------+------------------------------+
 		   |		                  |			         |
 		   |deet                 	  |deet		                 |deet
  		   |monooxygenase 	          |hydrolase	   	         |dehydrogenase
 		   |                   	     	  |		  	         |
 		   v                  	  +-------+--------+		         v
  		N,N-diethyl-3-            |                |                m-Toluamide
 	   (hydroxymethyl)benzamide       |                |
 		   |                      |          	   |
  		   |           	          v                v
  		   |		  m-Methylbenzoate   Diethylamine
		   |N,N-diethyl-3-        |                |
 		   |(hydroxymethyl)benzamide               |
  	  	   |dehydrogenase   	  |                |trimethylamine
        	   v		  	  |                |dehydrogenase
	    N,N-diethyl-3-        	  |                |
       	    formylbenzamide	      	  v        +-------+--------+
 		   |                    to the     |                |
  		   |                   m-Xylene    |                |
  		   |                   Pathway     |                |
 		   |                               v                |
 		   |N,N-diethyl-3- 	     Ethyl amine	    |
 		   |formylbenzamide            	   |                |
 		   |dehydrogenase		   |                |
  		   v         		 	   |methylamine     |
          3-(diethylcarbamoyl)    		   |dehydrogenase   |
              benzoic acid            	   	   |                v
                                          	   +---------->Acetaldehyde
                                                       		    |
                                                      		    |
                                       			            |
								    |
                                       				    v
                                  			       Intermediary
                                   			  	 Metabolism
                                     				  (KEGG)